Pathway figure: IFITM3-mediated activation of TRAF6/MAPK/AP-1 pathways induces acquired TKI resistance in clear cell renal cell carcinoma
Paper: IFITM3-mediated activation of TRAF6/MAPK/AP-1 pathways induces acquired TKI resistance in clear cell renal cell carcinoma. Se Un Jeong, et al. Investig Clin Urol. 2024 Jan;65(1). PMC10789540, F5
Text mining of the figure suggests these Homo sapiens genes: IFITM3, TRAF6, IRAK1

Caption: The interferon-induced transmembrane protein 3 (IFITM3)-induced acquired tyrosine kinase inhibitor (TKI) resistance mechanism represented in a schematic diagram. In patients resistant to sunitinib, overexpression of IFITM3 is observed. The binding of IFITM3 to TRAF6 leads to the activation of TRAF6 associated with IRAK1, which induces oncogenic signaling pathways, including MAPK/AP-1 pathways. As a result, clear cell renal cell carcinoma (ccRCC) can accelerate tumor growth, survival, and proliferation despite TKI treatment
